EC 2.6.1.42: branched-chain-amino-acid transaminase (BRENDA) (part 12 of 12)
Reaction: L-leucine + 2-oxoglutarate = 4-methyl-2-oxopentanoate + L-glutamate

Protein in Thermomicrobium roseum ATCC 27502 / Thermomicrobium roseum DSM 5159 / Thermomicrobium roseum P-2: ilvE (B9L0B7) [Bezsudnova 2018]
Natural substrates and products in Thermomicrobium roseum ATCC 27502 / Thermomicrobium roseum DSM 5159 / Thermomicrobium roseum P-2: L-leucine + 2-oxoglutarate <=> 4-methyl-2-oxopentanoate + L-glutamate [Bezsudnova 2018]
Substrates and products in Thermomicrobium roseum ATCC 27502 / Thermomicrobium roseum DSM 5159 / Thermomicrobium roseum P-2: (R)-1-phenylethylamine + 2-oxoglutarate <=> acetophenone + L-glutamate [Bezsudnova 2018]; (R)-1-phenylethylamine + pyruvate <=> acetophenone + L-alanine ((R)-PEA) [Bezsudnova 2018]; substrate specificity, overview. The enzyme is active with (S)-amine substrates, but also with (R)-amines to a lower extent. No activity with beta-Ala and D-Ala. The enzyme is active towards (R)-PEA and not active towards (S)-PEA. Reaction mechanisms [Bezsudnova 2018]

Protein in Macaca sp.: studied in [Kawagishi 1984]
Source tissue in Macaca sp.: submandibular gland [Kawagishi 1984]
Purification in Macaca sp.: 2 isoenzymes, partially [Kawagishi 1984]
Organism in Macaca sp.: macaque monkey [Kawagishi 1984]

Protein in Rattus norvegicus Sprague-Dawley: Sprague-Dawley [Wallin 1990]
Natural substrates and products in Rattus norvegicus Sprague-Dawley: L-isoleucine + 2-oxoglutarate <=> 3-methyl-2-oxopentanoate + L-glutamate [Wallin 1990]; L-leucine + 2-oxoglutarate <=> 4-methyl-2-oxopentanoate + L-glutamate [Wallin 1990]; L-valine + 2-oxoglutarate <=> 3-methyl-2-oxobutanoate + L-glutamate [Wallin 1990]

Protein in Corynebacterium glutamicum: studied in [Magnus 2006]
Natural substrates and products in Corynebacterium glutamicum: 3-methyl-2-oxobutyrate + L-glutamate -> L-valine + 2-oxoglutarate (the transamination of ketoisovalerate (KIV) to valine is carried out mainly by the transaminase B enzyme, with the transaminase C enzyme playing a minor role) [Magnus 2006]
Substrates and products in Corynebacterium glutamicum: 3-methyl-2-oxobutyrate + L-glutamate -> L-valine + 2-oxoglutarate [Magnus 2006]
Names used in Corynebacterium glutamicum: transaminase B [Magnus 2006]

Protein in Yarrowia lipolytica: studied in [Bondar 2005]
Substrates and products in Yarrowia lipolytica: L-methionine + 2-oxoglutarate -> 4-methylthio-2-oxobutanoate + L-glutamate [Bondar 2005]
Application in Yarrowia lipolytica: nutrition (L-methionine degradation via transamination is involved in formation of volatile sulfur compounds, use for development of flavor in cheese) [Bondar 2005]

Protein in Saccharomyces cerevisiae BY4742: studied in [Lilly 2006]
Substrates and products in Saccharomyces cerevisiae BY4742: L-leucine + 2-oxoglutarate -> 4-methyl-2-oxopentanoate + L-glutamate [Lilly 2006]; L-valine + 2-oxoglutarate -> 3-methyl-2-oxobutanoate + L-glutamate [Lilly 2006]

Protein in Cucumis sativus: studied in [Knopf 2006]
Names used in Cucumis sativus: BcaT [Knopf 2006]; branched-chain amino acid transaminase [Knopf 2006]

Protein in Bos taurus: bovine [Schadewaldt 1996]
Source tissue in Bos taurus: aorta (endothelial cells) [Schadewaldt 1996]

References:
[Kawagishi 1984] Kawagishi, S. Two isozymes of branched-chain amino acid aminotransferase in submandibular gland of the monkey (1984), Shika Kiso Igakkai Zasshi, 26, 947-952.
[Wallin 1990] Wallin, R.; Hall, T.R.; Hutson, S.M. Purification of branched chain aminotransferase from rat heart mitochondria (1990), J. Biol. Chem., 265, 6019-6024.
[Schadewaldt 1996] Schadewaldt, P.; Adelmeyer, F. Coupled enzymatic assay for estimation of branched-chain L-amino acid aminotransferase activity with 2-Oxo acid substrates (1996), Anal. Biochem., 238, 65-71.
[Bondar 2005] Bondar, D.C.; Beckerich, J.M.; Bonnarme, P. Involvement of a branched-chain aminotransferase in production of volatile sulfur compounds in Yarrowia lipolytica (2005), Appl. Environ. Microbiol., 71, 4585-4591.
[Magnus 2006] Magnus, J.B.; Hollwedel, D.; Oldiges, M.; Takors, R. Monitoring and modeling of the reaction dynamics in the valine/leucine synthesis pathway in Corynebacterium glutamicum (2006), Biotechnol. Prog., 22, 1071-1083.
[Lilly 2006] Lilly, M.; Bauer, F.F.; Styger, G.; Lambrechts, M.G.; Pretorius, I.S. The effect of increased branched-chain amino acid transaminase activity in yeast on the production of higher alcohols and on the flavour profiles of wine and distillates (2006), FEMS Yeast Res., 6, 726-743.
[Knopf 2006] Knopf, R.R.; Trebitsh, T. The female-specific Cs-ACS1G gene of cucumber. A case of gene duplication and recombination between the non-sex-specific 1-aminocyclopropane-1-carboxylate synthase gene and a branched-chain amino acid transaminase gene (2006), Plant Cell Physiol., 47, 1217-1228.
[Bezsudnova 2018] Bezsudnova, E.Y.; Dibrova, D.V.; Nikolaeva, A.Y.; Rakitina, T.V.; Popov, V.O. Identification of branched-chain amino acid aminotransferases active towards (R)-(+)-1-phenylethylamine among PLP fold type IV transaminases (2018), J. Biotechnol., 271, 26-28 .